phenylacetone monooxygenase
KEGG ortholog K18229
Symbol: PAMO
EC: 1.14.13.92

## Functional classification
- KEGG Orthology (KO) > Not Included in Pathway or Brite > Unclassified: metabolism > Enzymes with EC numbers
- Enzymes > 1. Oxidoreductases > 1.14  Acting on paired donors, with incorporation or reduction of molecular oxygen > 1.14.13  With NADH or NADPH as one donor, and incorporation of one atom of oxygen into the other donor > 1.14.13.92  phenylacetone monooxygenase

## Cross-references
- GO: 0033776

## References
- Fraaije MW et al. Discovery of a thermostable Baeyer-Villiger monooxygenase by genome mining. Appl Microbiol Biotechnol 66:393-400 (2005) doi:10.1007/s00253-004-1749-5
